BTB/POZ domain-containing protein KCTD1 (gene KCTD1, UniProt Q2HJ48, BMDBP02613)

Organism: Bos taurus
Type: enzyme
General function: Involved in protein binding
Specific function: May repress the transcriptional activity of AP-2 family members, including TFAP2A, TFAP2B and TFAP2C to various extent.

Associated metabolites:
Potassium